Goffin2010_L_plantarum_Metabolism (BioModels MODEL1011090000): Cofactor and Prosthetic Group Biosynthesis
Organism: Lactiplantibacillus plantarum
12 reactions and 13 genes.

- Dimethylallyl diphosphate + Isopentenyl diphosphate => Geranyl diphosphate + Diphosphate in the cytosol. dimethylallyltranstransferase (EC 2.5.1.1), encoded by lp_1602.
- Geranyl diphosphate + Isopentenyl diphosphate => Farnesyl diphosphate + Diphosphate in the cytosol. geranyltranstransferase (EC 2.5.1.10), encoded by lp_1602.
- ATP + L Cysteine + L Glutamate => ADP + gamma L Glutamyl L cysteine + H + Phosphate in the cytosol. glutamate cysteine ligase (EC 6.3.2.2), encoded by lp_2336 or lp_2324.
- 2 Reduced glutathione + NADP+ <=> Oxidized glutathione + H + Nicotinamide adenine dinucleotide phosphate reduced in the cytosol. glutathione disulfide reductase (EC 1.8.1.7), encoded by lp_0369 or lp_3267 or lp_1253 or lp_1822.
- 4 Methyl 5 2 hydroxyethyl thiazole + ATP => 4 Methyl 5 2 phosphoethyl thiazole + ADP + H in the cytosol. hydroxyethylthiazole kinase (EC 2.7.1.50), encoded by lp_0113.
- 4 Amino 5 hydroxymethyl 2 methylpyrimidine + ATP => 4 Amino 2 methyl 5 phosphomethylpyrimidine + ADP + H in the cytosol. hydroxymethylpyrimidine kinase ATP (EC 2.7.1.49), encoded by lp_0114.
- 4 Amino 2 methyl 5 phosphomethylpyrimidine + ATP => 2 Methyl 4 amino 5 hydroxymethylpyrimidine diphosphate + ADP in the cytosol. phosphomethylpyrimidine kinase (EC 2.7.4.7), encoded by lp_0114.
- 5 Methyltetrahydrofolate + NADP+ <=> 2 H + 5 10 Methylenetetrahydrofolate + Nicotinamide adenine dinucleotide phosphate reduced in the cytosol. methylenetetrahydrofolate reductase NADPH2 (EC 1.5.1.20), no gene assigned.
- ATP + Deamino NAD + Ammonium => AMP + H + NAD+ + Diphosphate in the cytosol. NAD synthase nh4 (EC 6.3.1.5), encoded by lp_0566.
- 3 Octaprenyl 4 hydroxybenzoate + H => 2 Octaprenylphenol + CO2 in the cytosol. 3 octaprenyl 4 hydroxybenzoate carboxy lyase (EC 4.1.1.98), encoded by lp_0271.
- ATP + R Pantothenate => D 4 Phosphopantothenate + ADP + H in the cytosol. pantothenate kinase (EC 2.7.1.33), encoded by lp_0913.
- ATP + Thiamin => AMP + H + Thiamine diphosphate in the cytosol. thiamine diphosphokinase (EC 2.7.6.2), encoded by lp_1622.